RHEA:85035: 3-O-(beta-D-glucuronosyl)-quillate + UDP-alpha-D-galactose = 3-O-[beta-D-galactosyl-(1->2)-beta-D-glucuronosyl]-quillate + UDP + H(+)

Left side:
- 3-O-(beta-D-glucuronosyl)-quillate [3-O-(β-D-glucuronosyl)-quillate]: CHEBI:234159; formula C36H52O11, charge -2; SMILES CC1(C)CC[C@]2(C(=O)[O-])[C@H](O)C[C@]3(C)C(=CC[C@@H]4[C@@]5(C)CC[C@H](O[C@@H]6O[C@H](C(=O)[O-])[C@@H](O)[C@H](O)[C@H]6O)[C@@](C)(C=O)[C@@H]5CC[C@]43C)[C@@H]2C1
- UDP-alpha-D-galactose [UDP-α-D-galactose(2−)]: CHEBI:66914; formula C15H22N2O17P2, charge -2; SMILES O=c1ccn([C@@H]2O[C@H](COP(=O)([O-])OP(=O)([O-])O[C@H]3O[C@H](CO)[C@H](O)[C@H](O)[C@H]3O)[C@@H](O)[C@H]2O)c(=O)[nH]1
Right side:
- 3-O-[beta-D-galactosyl-(1->2)-beta-D-glucuronosyl]-quillate [3-O-[β-D-galactosyl-(1→2)-β-D-glucuronosyl]-quillate]: CHEBI:234160; formula C42H62O16, charge -2; SMILES CC1(C)CC[C@]2(C(=O)[O-])[C@H](O)C[C@]3(C)C(=CC[C@@H]4[C@@]5(C)CC[C@H](O[C@@H]6O[C@H](C(=O)[O-])[C@@H](O)[C@H](O)[C@H]6O[C@@H]6O[C@H](CO)[C@H](O)[C@H](O)[C@H]6O)[C@@](C)(C=O)[C@@H]5CC[C@]43C)[C@@H]2C1
- UDP [UDP(3−)]: CHEBI:58223; formula C9H11N2O12P2, charge -3; SMILES O=c1ccn([C@@H]2O[C@H](COP(=O)([O-])OP(=O)([O-])[O-])[C@@H](O)[C@H]2O)c(=O)[nH]1
- H(+) [hydron]: CHEBI:15378; formula H, charge 1; SMILES [H+]
Reaction SMILES (left to right): [H][C@]12CC=C3[C@]4([H])CC(C)(C)CC[C@]4(C(=O)[O-])[C@H](O)C[C@@]3(C)[C@]1(C)CC[C@]1([H])[C@]2(C)CC[C@H](O[C@@H]2O[C@H](C(=O)[O-])[C@@H](O)[C@H](O)[C@H]2O)[C@@]1(C)C=O.O=C1C=CN([C@@H]2O[C@H](COP(=O)([O-])OP(=O)([O-])O[C@H]3O[C@H](CO)[C@H](O)[C@H](O)[C@H]3O)[C@@H](O)[C@H]2O)C(=O)N1>>[H][C@]12CC=C3[C@]4([H])CC(C)(C)CC[C@]4(C(=O)[O-])[C@H](O)C[C@@]3(C)[C@]1(C)CC[C@]1([H])[C@]2(C)CC[C@H](O[C@@H]2O[C@H](C(=O)[O-])[C@@H](O)[C@H](O)[C@H]2O[C@@H]2O[C@H](CO)[C@H](O)[C@H](O)[C@H]2O)[C@@]1(C)C=O.O=C1C=CN([C@@H]2O[C@H](COP(=O)([O-])OP(=O)([O-])[O-])[C@@H](O)[C@H]2O)C(=O)N1.[H+]
Status: approved, chemically balanced.
Cross-references: KEGG R13152

Enzymes curated in Swiss-Prot (1 proteins, 1 organisms):
- Saponaria officinalis (Common soapwort) (Lychnis saponaria): UGT73DL1, UDP-glucosyl transferase 73DL1 (A0AAW1K8I9; physiological direction left-to-right; experimental; PMID:39043959)

Literature: PMID:36952412, PMID:39043959
